Floxacillin
Homo sapiens, Comparative Toxicogenomics Database, MeSH D005436

Floxacillin binds to protein:
- ADH1B, ALB, CES1, CPS1, GLUD1, HBA2, HBB, TSEN2, UGP2, YWHAB (PMID 36782357)

Floxacillin results in increased secretion of protein:
- HMGB1, IL1A, IL1B, IL6, TNF (PMID 28444390)

Floxacillin results in increased expression of mRNA:
- AKR1B10, SRXN1, TXNRD1 (PMID 28444390)

Floxacillin results in decreased activity of protein:
- ABCB11 (PMID 24014644)

Floxacillin results in increased activity of protein:
- CASP3 (PMID 30876886)

Interactions in context:
- Floxacillin inhibits the reaction [ABCB11 protein results in increased transport of Taurocholic Acid] (PMID 24014644)
- [Floxacillin co-treated with IL1B protein] results in increased activity of CASP3 protein (PMID 30876886)
- [Floxacillin co-treated with IL6 protein] results in increased activity of CASP3 protein (PMID 30876886)
- [Floxacillin co-treated with [TNF protein co-treated with IL6 protein co-treated with IL1B protein]] results in increased activity of CASP3 protein (PMID 30876886)
- [Floxacillin co-treated with TNF protein] results in increased activity of CASP3 protein (PMID 30876886)
- [TNF protein co-treated with IL6 protein co-treated with IL1B protein] promotes the reaction [Floxacillin results in increased activity of CASP3 protein] (PMID 30876886)
- [Floxacillin co-treated with Gentamicins co-treated with Rifampin] results in increased expression of CRP protein (PMID 16943303)
- CYP3A4 results in increased metabolism of Floxacillin (PMID 11409940)
- HLA-B gene polymorphism affects the susceptibility to Floxacillin (PMID 19483685)

Effects on cell and tissue processes:
- Floxacillin affects efflux transmembrane transporter activity, in Hepatocytes, Cell Line, Tumor (PMID 30876886)
- [Floxacillin affects efflux transmembrane transporter activity] which results in decreased export of Taurocholic Acid, in Hepatocytes, Cell Line, Tumor (PMID 30876886)
- Floxacillin results in increased protein modification process, in Liver, Hepatocytes, Cells, Cultured (PMID 36782357)
- valspodar inhibits the reaction [Floxacillin results in increased protein modification process], in Liver, Hepatocytes, Cells, Cultured (PMID 36782357)
- verlukast inhibits the reaction [Floxacillin results in increased protein modification process], in Liver, Hepatocytes, Cells, Cultured (PMID 36782357)
